Aldehyde dehydrogenase X, mitochondrial (ALDH1B1, UniProt P30837)

Organism: Homo sapiens
EC: 1.2.1.3
Copies in the complex: 4

Function:
ALDHs play a major role in the detoxification of alcohol-derived acetaldehyde. They are involved in the metabolism of corticosteroids, biogenic amines, neurotransmitters, and lipid peroxidation.

Reactions catalysed:
Acetaldehyde + NAD + Water => Acetic acid + NADH + Hydrogen Ion